MNXR206504: reaction in the MetaNetX namespace

Reaction: beta-casomorphin (1-6) (MNXM1560335) + H(+) (MNXM1) + L-isoleucine (MNXM728337) = Casomorphin (MNXM729547) + H2O (WATER)
Mass and charge balanced.
Compounds:
- beta-casomorphin (1-6) (MNXM1560335; vmhM:CE4722), C38H49N6O10, charge -1, SMILES CC(C)C(N=C(O)C(CC1=CC=CC=C1)N=C(O)C1CCCN1C(=O)C(N)CC1=CC=C([O-])C=C1)C(O)=NC(CCC(=O)O)C(=O)N1CCCC1C(=O)O
- H(+) (MNXM1; mnx:PROTON), H, charge 1, SMILES [H+]
- L-isoleucine (MNXM728337; chebi:58045), C6H13NO2, charge 0, SMILES CC[C@H](C)[C@H]([NH3+])C(=O)[O-]
- Casomorphin (MNXM729547; chebi:172843), C44H61N7O11, charge 0, SMILES CCC(C)C(NC(=O)C1CCCN1C(=O)C(CCC(=O)O)NC(=O)C(NC(=O)C(CC1=CC=CC=C1)NC(=O)C1CCCN1C(=O)C(N)CC1=CC=C(O)C=C1)C(C)C)C(=O)O
- H2O (WATER; mnx:WATER), H2O, charge 0, SMILES [H]O[H]

The same reaction in each source database:
- VMH RE0936C: Water + beta-casomorphin => L-isoleucine + beta-casomorphin (1-6)
- VMH RE0936E: Water + beta-casomorphin => L-isoleucine + beta-casomorphin (1-6)
